Pathway: fatty acid biosynthesis
Organism: Azorhizobium caulinodans (strain ATCC 43989 / DSM 5975 / JCM 20966 / LMG 6465 / NBRC 14845 / NCIMB 13405 / ORS 571)

Class: Lipid metabolism

Member: Acyl carrier protein, gene acpP (AZC_4314), UniProt A8HVH0
  Location: Cytoplasm
  Function: Carrier of the growing fatty acid chain in fatty acid biosynthesis.
  Evidence for the pathway: by sequence model
